Pathway figure: Metabolic Control of Myeloid Cells in the Tumor Microenvironment
Paper: The Metabolic Control of Myeloid Cells in the Tumor Microenvironment. Eloise Ramel, et al. Cells. 2021 Nov;10(11):2960. PMC8616208, F2
Text mining of the figure suggests these Homo sapiens genes: NOX1, ARG1, TAM, ACLY, CD36, AHR, STAT3, TG, KEAP1, MT-CO2

Caption: Metabolic pathways associated with TAM and MDSC pro-tumoral and myelosuppressive functions. The M1/M2 paradigm established from an in vitro macrophage culture system distinguishes two extreme macrophage metabolic phenotypes. (On the left), the metabolic pathways in orange are upregulated in M1 macrophages and those in green in M2 macrophages. M1 macrophages are highly glycolytic which is a consequence of HIF-1a stabilization in response to succinate accumulation due to breaks in the TCA cycle. Besides inducing the expression of glycolytic enzymes, HIF-1a also drives the production of pro-inflammatory factors such as IL-1b. In contrast, M2 macrophages favor glutamine consumption, upregulate the hexosamine biosynthetic pathway (HBP), and rely on fatty acid oxidation (FAO) for their energetic needs. STAT6 downstream of IL-4 signaling and PPARg with its co-activator PGC1b are key for their differentiation. In contrast to this simplified system, the TME complexity results in a marked myeloid cell heterogeneity with M1/M2 mixed profiles and divergent metabolic characteristics. (On the right), the cellular metabolic pathways upregulated in TAMs and MDSCs are illustrated. These cells are highly glycolytic but are dependent on glutamine and lipid consumption for their pro-tumoral functions. Despite their heightened aerobic glycolysis, they upregulate M2-like genes through the accumulation of acetyl coA, which is downstream of the AKT/mTOR-dependent activation of ATP Citrate Lyase (ACLY), and histone acetylation. Histone lactylation, which was reported to occur in M1 macrophages at later stages of activation and proposed as a mechanism to terminate the inflammatory response, might regulate TAM functions, but this remains to be tested. The heightened mitochondrial respiration in tumor-associated myeloid cells leads to the elevated production of reactive oxygen species (ROS). To withhold oxidative stress, they activate the transcription factor NRF2, which induces the expression of anti-oxidative genes and of the cystine transporter xCT1, among others. Myeloid cells in the TME upregulate triglycerides (TG) uptake, for instance through fatty acid transport protein (FATP)2, as reported in granulocytic 18 MDSCs, lipid accumulation in vesicles, lipolysis and FAO. Consequently, they also produce inflammatory and immunosuppressive lipid mediators such as the prostaglandin PGE2. Furthermore, they metabolize arginine and tryptophan into metabolites that favor tumor growth, including L-ornithine and L-kynurenine (Kyn). The latter is a ligand of aryl hydrocarbon receptor (AHR), which promotes myelosuppressive functions in the TME via transcriptional activity.
